The Stress-inducible Transmembrane Protein (TMPIT1) Family (TC 9.B.112)

Transporter Classification Database family. Class 9: Incompletely Characterized Transport Systems; subclass 9.B: Putative transport proteins.

A drought stress-inducible putative membrane protein was cloned from root tissue of wild emmer wheat. TMPIT1, the protein is a member of the widespread but uncharacterised TMPIT (transmembrane protein inducible by TNF-α) family. The TdicTMPIT1 gene is upregulated on drought stress in drought-tolerant wild emmer wheat, but not in a drought-sensitive accession or in cultivated durum wheat. The TdicTMPIT1 product is a membrane protein with four transmembrane helices.

Human Tmem120A and Tmem120B nuclear membrane proteins are found in fat cells, and both are induced during 3T3-L1 adipocyte differentiation. Knockdown of one or the other protein alters expression of several genes required for adipocyte differentiation. The double knockdown increased the strength of the effects, reducing, for example, Glut4 levels by 95% upon pharmacologically induced differentiation. The TMEM120A and B fat-specific nuclear envelope transmembrane proteins may play a contributory role in the tissue-specific pathologies (Batrakou et al. 2015).